Organism: Homo sapiens
Category: Metabolite Pathway / Drug Action

## Compounds and other labels in the diagram
Quinidine

Pathway: Quinidine Drug Metabolism Action Pathway (SMP0143341, PW145009)